MNXR171433: 4beta-methylsterol monooxygenase

Reaction: 3 NADH (MNXM10) + 2 H(+) (MNXM1) + 4,4-dimethyl-5alpha-cholesta-8,24-dien-3beta-ol (MNXM37116) + 3 O2 (MNXM735438) = 4beta-carboxy-4alpha-methyl-5alpha-cholesta-8,24-dien-3beta-ol (MNXM747277) + 3 NAD(+) (MNXM8) + 4 H2O (WATER)
Mass and charge balanced.
Compounds:
- NADH (MNXM10; chebi:57945), C21H27N7O14P2, charge -2, SMILES NC(=O)C1=CN([C@@H]2O[C@H](COP(=O)([O-])OP(=O)([O-])OC[C@H]3O[C@@H](N4C=NC5=C4N=CN=C5N)[C@H](O)[C@@H]3O)[C@@H](O)[C@H]2O)C=CC1
- H(+) (MNXM1; mnx:PROTON), H, charge 1, SMILES [H+]
- 4,4-dimethyl-5alpha-cholesta-8,24-dien-3beta-ol (MNXM37116; chebi:18364), C29H48O, charge 0, SMILES CC(C)=CCC[C@@H](C)[C@H]1CC[C@H]2C3=C(CC[C@]12C)[C@@]1(C)CC[C@H](O)C(C)(C)[C@@H]1CC3
- O2 (MNXM735438; chebi:15379), O2, charge 0, SMILES O=O
- 4beta-carboxy-4alpha-methyl-5alpha-cholesta-8,24-dien-3beta-ol (MNXM747277; chebi:143574), C29H45O3, charge -1, SMILES CC(C)=CCC[C@@H](C)[C@H]1CC[C@H]2C3=C(CC[C@]12C)[C@@]1(C)CC[C@H](O)[C@](C)(C(=O)[O-])[C@@H]1CC3
- NAD(+) (MNXM8; chebi:57540), C21H26N7O14P2, charge -1, SMILES NC(=O)C1=CC=C[N+]([C@@H]2O[C@H](COP(=O)([O-])OP(=O)([O-])OC[C@H]3O[C@@H](N4C=NC5=C4N=CN=C5N)[C@H](O)[C@@H]3O)[C@@H](O)[C@H]2O)=C1
- H2O (WATER; mnx:WATER), H2O, charge 0, SMILES [H]O[H]
EC numbers: 1.14.13.246 (4beta-methylsterol monooxygenase)

The same reaction in each source database:
- MetaCyc RXN-20115: 14-demethyllanosterol + 3 dioxygen + 3 NADH + 2 H+ => 4beta-carboxy-4alpha-methyl-5alpha-cholesta-8,24-dien-3beta-ol + 3 NAD+ + 4 H2O
- Rhea 60068: 4,4-dimethyl-5alpha-cholesta-8,24-dien-3beta-ol + 3 NADH + 3 O2 + 2 H(+) = 4beta-carboxy-4alpha-methyl-5alpha-cholesta-8,24-dien-3beta-ol + 3 NAD(+) + 4 H2O
